B4galnt4: innate immunity interactions
Curated in InnateDB. Organism: Mus musculus.

- Stat4 interacts with B4galnt4 (transcriptional regulation; B4galnt4 dna). chromatin immunoprecipitation array, CD4-positive helper T cell, PMID 19710469